Possible Homo sapiens genes, matched automatically to the figure's text: CD40, ACE2, TMPRSS2, MIR4454, MIR7975, TNF

Caption: 1, 2 SARS-CoV-2 infection is initiated by viral binding to the ACE2 receptor on the host cell surface. The host protease TMPRSS2 cleaves the S2 domain of the viral spike protein, facilitating membrane fusion and allowing the release of viral RNA into the cytoplasm. 3, 4 The positive-sense viral RNA is translated by host ribosomes, particularly the ORF1ab region, into polyproteins, which are subsequently cleaved into functional viral proteins. 5–7 RNA replication proceeds through both full-length and subgenomic RNA synthesis. Structural (S, M, E, N) and accessory proteins are produced and processed through the endoplasmic reticulum and Golgi. 8–10 Mature virions are assembled and released via vesicular transport to initiate further rounds of infection. TMPRSS2 expression is positively regulated by miR-98-5p, enhancing viral entry. ACE2 expression is modulated by exosomal miRNAs released from immune cells: miR-27a/b (primarily from NK cells), along with miR-323-3p, miR-208a-3p, miR-369-5p, and miR-136-3p (from macrophages and other immune cells), act to suppress ACE2 expression, limiting viral entry. Conversely, miR-4454 and miR-7975 upregulate ACE2, potentially increasing susceptibility to infection. The endoplasmic reticulum-associated protein NSP3 is targeted by miR-197-5p, while NSP4 is regulated by miR-18b-5p, potentially affecting replication complex formation and stability. During RNA synthesis and transcription, both the miR-29 family and SCV-derived miRNAs (SCV-miR-1ab-1-3p and SCV-miR-1ab-2-5p) are actively involved in controlling viral gene expression. Antigen presentation by DCs activates naïve CD4+ T-cells, which differentiate into TH1, TH2, and TH17 subsets under the regulation of miR-155, miR-150-5p, and miR-369-3p, respectively. Notably, IL-4 production by TH2 cells is regulated by miR-369-3p, influencing TH2 polarisation and function. Activated TH2 cells stimulate B-cell activation and plasma cell differentiation, with antibody production further modulated by the miR-29 family. Among NK cell-derived factors, TNF-α expression is upregulated by miR-93-5p, contributing to apoptosis of infected targets. Alongside FasL-mediated pathways, TNF-α signalling supports effective immune clearance; however, excessive activation may also induce apoptosis in immune effector cells, contributing to immune dysregulation. Moreover, IL-6 expression is tightly regulated by a distinct set of miRNAs. Negative regulators include miR-146a-5p, miR-23b-5p, let-7b-5p, and miR-342-5p, which suppress IL-6 transcription. In contrast, miR-22-3p, miR-21-5p, miR-155-5p, and miR-29c-3p enhance IL-6 production, collectively modulating the intensity and duration of inflammatory responses. Created with İnkscape
Paper: Decoding miRNA-Mediated Immunoregulation in SARS-CoV-2, HBV, HIV, and HSV Infections. Suleyman Arziman, et al. Genes Immun. 2026 Jan 20;27(1). PMC12923359, F1
Pathway figure: Life cycle of SARS-CoV-2 and regulatory effects of miRNAs on both viral replication and immune response
